Barx1 (MGI:MGI:103124)
GO-CAM causal activity model. Organism: Mus musculus.

Annotated activities:
- Barx1 acts causally upstream of or within cell-cell signaling (occurs in stomach epithelium) [genetic interaction: PMID 15809042]
- Barx1 acts causally upstream of or within digestive system development (results in development of pyloric antrum) [mutant phenotype: PMID 19208343]
- Barx1 acts causally upstream of or within cell-cell signaling (occurs in stomach mesenchyme) [mutant phenotype: PMID 15809042]
- Barx1 acts causally upstream of or within anatomical structure development (results in development of stomach) [mutant phenotype: PMID 17855428]
- Barx1 acts causally upstream of or within spleen development (results in development of spleen primordium) [mutant phenotype: PMID 17855428]
- Barx1 acts causally upstream of or within negative regulation of Wnt signaling pathway [genetic interaction, mutant phenotype: PMID 15809042, PMID 17855428]
- Barx1 acts causally upstream of or within epithelial cell differentiation (occurs in stomach epithelium; results in acquisition of features of gut endothelial cell) [mutant phenotype: PMID 15809042]
- Barx1 acts causally upstream of or within anterior/posterior pattern specification (occurs in alimentary system) [mutant phenotype: PMID 17855428]
- Barx1 acts causally upstream of or within tissue development (results in development of stomach epithelium) [mutant phenotype: PMID 15809042]
- Barx1 acts causally upstream of or within animal organ development (results in development of pyloric antrum) [mutant phenotype: PMID 19208343]